oligoribonuclease
KEGG ortholog K28891
Symbol: nrnB
EC: 3.1.-.-

Genes in model organisms:
- Bacillus subtilis subsp. subtilis 168: yngD
